Relations of Homo sapiens LRRC52-AS1 in Comparative Toxicogenomics Database, through Pathway Commons

LRRC52-AS1 is affected by Aflatoxin B2 alpha [PMID 30157460]; aflatoxin B1 [PMID 30157460]; benzo[a]pyrene [PMID 30157460]; benzo[e]pyrene [PMID 30157460]; bisphenol A [PMID 31601247]; fulvestrant [PMID 31601247]; methapyrilene [PMID 30157460]; triclosan [PMID 30510588].